Pathway: L-tryptophan biosynthesis
Organism: Parvibaculum lavamentivorans (strain DS-1 / DSM 13023 / NCIMB 13966)

Class: Amino-acid biosynthesis

Sub-pathway: L-tryptophan from chorismate
Step 2 of 5: Anthranilate phosphoribosyltransferase, gene trpD (Plav_3172), UniProt A7HXZ5, EC 2.4.2.18
  N-(5-phospho-beta-D-ribosyl)anthranilate + diphosphate = 5-phospho-alpha-D-ribose 1-diphosphate + anthranilate [RHEA:11768]
  Cofactors: Mg(2+)
  Function: Catalyzes the transfer of the phosphoribosyl group of 5-phosphorylribose-1-pyrophosphate (PRPP) to anthranilate to yield N-(5'-phosphoribosyl)-anthranilate (PRA).
  Evidence for the pathway: by sequence model
Step 3 of 5: N-(5'-phosphoribosyl)anthranilate isomerase, gene trpF (Plav_0144), UniProt A7HPD4, EC 5.3.1.24
  N-(5-phospho-beta-D-ribosyl)anthranilate = 1-(2-carboxyphenylamino)-1-deoxy-D-ribulose 5-phosphate [RHEA:21540]
  Evidence for the pathway: by sequence model
Step 4 of 5: Indole-3-glycerol phosphate synthase, gene trpC (Plav_3173), UniProt A7HXZ6, EC 4.1.1.48
  1-(2-carboxyphenylamino)-1-deoxy-D-ribulose 5-phosphate + H(+) = (1S,2R)-1-C-(indol-3-yl)glycerol 3-phosphate + CO2 + H2O [RHEA:23476]
  Evidence for the pathway: by sequence model
Step 5 of 5: Tryptophan synthase beta chain, gene trpB (Plav_0143), UniProt A7HPD3, EC 4.2.1.20
  (1S,2R)-1-C-(indol-3-yl)glycerol 3-phosphate + L-serine = D-glyceraldehyde 3-phosphate + L-tryptophan + H2O [RHEA:10532]
  Cofactors: pyridoxal 5'-phosphate
  Evidence for the pathway: by sequence model
